Glucose-6-phosphate dehydrogenase deficiency contributes to metabolic abnormality and pulmonary hypertension
Glucose-6-phosphate dehydrogenase deficiency contributes to metabolic abnormality and pulmonary hypertension. Mathews Valuparampil Varghese, et al. Am J Physiol Lung Cell Mol Physiol. 2021 Apr 1;320(4):L508-L521. PMC8238156, F7

Schematic diagram depicting the role of G6PD deficiency in vascular remodeling. G6PD deficiency in erythrocytes induced increased hemolysis and free hemoglobin release. Increased free heme in circulation upregulated oxidative stress and barrier dysfunction. Cellular glucose uptake is increased in the G6PD KD lungs. This results in increased glycolytic metabolism; however, the inhibition of PGAM redirected glycolysis towards a nonoxidative branch of PPP and fatty acid synthesis. Increased MIOX pathway, together with decreased GSH production, results in increased ROS/RNS generation. Thus, increased hemolysis and oxidative stress collectively contributed to the upregulation of proliferative signaling p38 MAPK, ERK1/2, PI3K, and AMPK pathways. This leads to vascular proliferation and remodeling. In summary, G6PD deficiency-induced metabolic dysfunction, oxidative stress, and vascular proliferation are the causes of PH pathogenesis in the G6PD KD model. was prepared using templates from the image bank of Servier Medical Art (http://smart.servier.com/) under CC-BY 3.0 license. G6PD KD, glucose-6-phosphate dehydrogenase knockdown; GSH, glutathione; MIOX, myo-inositol oxygenase; p3 MAPK, p38 mitogen-activated protein kinase; PGAM, phosphoglycerate mutase; PPP, pentose phosphate pathway; ROS/RNS, reactive oxygen species/reactive nitrogen species.

Automatic matches of the figure's words to Homo sapiens gene names (unchecked): SLC2A1, MIOX, G6PD, UBL4A, DECR1, FAM20C, PRKAA1, PRKAA2, PRKAB1, PRKAB2, PRKAG1, PRKAG2, PRKAG3, PIK3CA, PIK3CB, PIK3CD, PIK3CG, PIK3R3, PIK3R4, PIK3R5, PIK3R6, PIK3R1, PIK3R2, ARHGEF7, CBFA2T2, PPP1R13B, PPP1R12C, RN7SL263P, EPHB2, MAPK1, MAPK3, MAP2K3, CRK, MAPK14, AIMP2, GRAP2, AHSA1, POLDIP2, MAPK11, MAPK12, MAPK13
